Pathway figure: Eicosanoid biosynthesis pathways related to GPX4 in the AA metabolic network
Paper: Activation of Glutathione Peroxidase 4 as a Novel Anti-inflammatory Strategy. Cong Li, et al. Front Pharmacol. 2018;9:1120. PMC6178849, F1
Candidate Homo sapiens genes, from OCR of the figure and alias matching: LTA, CD36, ALOX5, GPX4

Caption: Eicosanoid biosynthesis pathways related to GPX4 in the AA metabolic network. Pink, 5-LOX pathway; pale blue, 12-LOX pathway; blue, 15-LOX pathway.
